EC 3.2.1.1: alpha-amylase (BRENDA) (part 22 of 48)

kcat:
- 503 per s for soluble starch, variant enzyme M77; Bacillus amyloliquefaciens [Lee 2006a]
- 586 per s for soluble starch, wild-type enzyme; Bacillus amyloliquefaciens [Lee 2006a]
- 656 per s for soluble starch, variant enzyme M111; Bacillus amyloliquefaciens [Lee 2006a]
- 722 per s for soluble starch, variant enzyme 21B; Bacillus amyloliquefaciens [Lee 2006a]
- KM-values of wild-type and mutant enzymes; Bacillus subtilis, Homo sapiens, Geobacillus stearothermophilus, Hordeum vulgare, Aspergillus oryzae, Saccharomycopsis fibuligera [Svensson 1994]
- 0.017 s-1 for starch (pH 7.2, 42°C); Sus scrofa [Kashani-Amin 2013]
- 0.02 s-1 for soluble starch (in 50 mM sodium phosphate buffer (pH 6.5) at 75°C); Thermotoga neapolitana [Park 2010]
- 0.022 s-1 for starch (presence of 0.4 mM neohesperidin dihydrochalcone, pH 7.2, 42°C); Sus scrofa [Kashani-Amin 2013]
- 0.025 s-1 for soluble starch; Fusicoccum sp. [Champreda 2007]
- 0.0258 s-1 for maltose (pH 5.6, 40°C); Hyphopichia burtonii [Kato 2007]
- 0.03 s-1 for starch (5°C, pH 8.3); uncultured organism [Vester 2015]
- 0.035 s-1 for starch (presence of 2.4 mM neohesperidin dihydrochalcone, pH 7.2, 42°C); Sus scrofa [Kashani-Amin 2013]
- 0.04 s-1 for starch (presence of 4.8 mM neohesperidin dihydrochalcone, pH 7.2, 42°C); Sus scrofa [Kashani-Amin 2013]
- 0.042 s-1 for amylopectin (5°C, pH 8.3); uncultured organism [Vester 2015]
- 0.0494 s-1 for 4-nitrophenyl-alpha-D-maltoside (isozyme PPA-I, at pH 6.9 and 30°C); Sus scrofa [Narita 2009]
- 0.0497 s-1 for 4-nitrophenyl-alpha-D-maltoside (isozyme PPA-II, at pH 6.9 and 30°C); Sus scrofa [Narita 2009]
- 0.085 s-1 for pullulan (pH 5.6, 40°C); Hyphopichia burtonii [Kato 2007]
- 0.13 s-1 for amylopectin (isozyme HaAmy2, pH 7.0, 37°C); Helicoverpa armigera [Bhide 2015]
- 0.15 s-1 for amylopectin (15°C, pH 8.3); uncultured organism [Vester 2015]
- 0.156 s-1 for starch (15°C, pH 8.3); uncultured organism [Vester 2015]
- 0.19 s-1 for starch (isozyme HaAmy2, pH 7.0, 37°C); Helicoverpa armigera [Bhide 2015]
- 0.23 s-1 for maltose; Struthio camelus [Oosthuizen 1994]
- 0.24 s-1 for maltotriose (pH 5.6, 40°C); Hyphopichia burtonii [Kato 2007]
- 0.29 s-1 for amylopectin (isozyme HaAmy1, pH 7.0, 37°C); Helicoverpa armigera [Bhide 2015]
- 0.399 s-1 for alpha-cyclodextrin (pH 5.6, 40°C); Hyphopichia burtonii [Kato 2007]
- 0.67 s-1 for starch (isozyme HaAmy1, pH 7.0, 37°C); Helicoverpa armigera [Bhide 2015]
- 0.72 s-1 for soluble starch (pH 6.5, 40°C, recombinant enzyme); Paenibacillus sp. SSG-1 [Xu 2018]
- 0.81 s-1 for maltotriose; Struthio camelus [Oosthuizen 1994]
- 0.92 s-1 for starch (pH 5.0, 37°C, recombinant enzyme); Callosobruchus chinensis [Channale 2016]
- 1.1 s-1 for amylopectin (pH 5.0, 37°C, recombinant enzyme); Callosobruchus chinensis [Channale 2016]
- 1.13 s-1 for starch (pH 5.0, 37°C, recombinant enzyme); Tribolium castaneum [Channale 2016]
- 1.4 s-1 for amylopectin (pH 5.0, 37°C, recombinant enzyme); Tribolium castaneum [Channale 2016]
- 1.6 s-1 for maltotriose; Moesziomyces antarcticus [De Mot 1987]
- 1.9 s-1 for 2-chloro-4-nitrophenyl alpha-maltotrioside (in presence of 0.01 mM Br-); Homo sapiens [Maurus 2008]
- 10 s-1 for 2-chloro-4-nitrophenyl beta-D-glucopyranosyl-(1-4)-beta-D-glucopyranosyl-(1-4)-beta-D-glucopyranosyl-(1-4)-beta-D-glucopyranosyl-(1-4)-beta-D-glucopyranosyl-(1-4)-beta-D-glucopyranosyl-(1-4)-beta-D-glucopyranoside (Y105A mutant, kcat below 10 1/s, pH 5.5, 30°C); Hordeum vulgare [Nielsen 2008]
- 10 s-1 for 2-chloro-4-nitrophenyl beta-D-glucopyranosyl-(1-4)-beta-D-glucopyranosyl-(1-4)-beta-D-glucopyranosyl-(1-4)-beta-D-glucopyranosyl-(1-4)-beta-D-glucopyranosyl-(1-4)-beta-D-glucopyranosyl-(1-4)-beta-D-glucopyranoside (Y105A/Y380A mutant, kcat below 10 1/s, pH 5.5, 30°C); Hordeum vulgare [Nielsen 2008]
- 10 s-1 for 2-chloro-4-nitrophenyl beta-D-glucopyranosyl-(1-4)-beta-D-glucopyranosyl-(1-4)-beta-D-glucopyranosyl-(1-4)-beta-D-glucopyranosyl-(1-4)-beta-D-glucopyranosyl-(1-4)-beta-D-glucopyranosyl-(1-4)-beta-D-glucopyranoside (Y105A/Y380M mutant, kcat below 10 1/s, pH 5.5, 30°C); Hordeum vulgare [Nielsen 2008]
- 10 s-1 for 2-chloro-4-nitrophenyl beta-D-maltoheptaoside (below, pH 5.5, 37°C, mutant Y105A); Hordeum vulgare [Bak-Jensen 2004]
- 10.7 s-1 for alpha-cyclodextrin (calculated as low molecular weight products); Moesziomyces antarcticus [De Mot 1987]
- 1014 s-1 for amylose (45°C, pH 5.0); Ruminococcus bromii [Jung 2019]
- 1014 s-1 for amylose (recombinant His-tagged enzyme, pH 5.0, 45°C); Ruminococcus bromii [Jung 2019]
- 105 s-1 for amylose DP17 (pH 5.5, 37°C, mutant Y105A/T212W); Hordeum vulgare [Bak-Jensen 2004]
- 105 s-1 for maltoheptaose; Moesziomyces antarcticus [De Mot 1987]
- 1055 s-1 for soluble starch (recombinant His-tagged enzyme, pH 5.0, 45°C); Ruminococcus bromii [Jung 2019]
- 1055 s-1 for starch (45°C, pH 5.0); Ruminococcus bromii [Jung 2019]
- 116.1 s-1 for amylose (recombinant His6-tagged enzyme, pH 5.0, 20°C); Bifidobacterium longum [Lee 2016]
- 117-144 s-1 for maltotetraose (value depends on assay method); Struthio camelus [Oosthuizen 1994]
- 119 s-1 for 2-chloro-4-nitrophenyl beta-D-maltoheptaoside (pH 5.5, 37°C, wild-type enzyme); Hordeum vulgare [Bak-Jensen 2004]
- 120 s-1 for 4,6-ethylidene-[G7]-p-nitrophenyl-[G1]-alpha-D-maltoheptaoside (37°C, pH 6.0); Hordeum vulgare [Wong 2002]
- 120 s-1 for starch (wild-type enzyme); Thermoactinomyces vulgaris [Mizuno 2004]
- 125 s-1 for maltodextrin (30°C, pH 5.5); Hordeum vulgare [Oudjeriouat 2003]
- 127 s-1 for 2-chloro-4-nitrophenyl beta-D-maltoheptaoside (pH 5.5, 37°C, mutant T212Y); Hordeum vulgare [Bak-Jensen 2004]
- 127 s-1 for amylose DP17 (pH 5.5, 37°C, mutant T212Y); Hordeum vulgare [Bak-Jensen 2004]
- 129 s-1 for maltodextrin (30°C, pH 5.5); Hordeum vulgare [Oudjeriouat 2003]
- 130 s-1 for glycogen (from rat liver, calculated as low molecular weight products); Moesziomyces antarcticus [De Mot 1987]
- 132 s-1 for 2-chloro-4-nitrophenyl alpha-D-maltoheptaoside (pH 6.8, 30°C, recombinant AMY1-SBD fusion enzyme); Hordeum vulgare [Juge 2006]
- 132 s-1 for 2-chloro-4-nitrophenyl beta-D-maltoheptaoside (pH 5.5, 37°C, mutant Y105W); Hordeum vulgare [Bak-Jensen 2004]
- 137 s-1 for amylopectin (45°C, pH 5.0); Ruminococcus bromii [Jung 2019]
- 137 s-1 for amylopectin (recombinant His-tagged enzyme, pH 5.0, 45°C); Ruminococcus bromii [Jung 2019]
- 139.1 s-1 for soluble starch (mutant BACDELTANC/DELTARS/M231L/DELTAC31, pH 8.0, 60°C); Bacillus sp. (in: Bacteria) [Chi 2010]
- 140 s-1 for 2-chloro-4-nitrophenyl beta-D-maltoheptaoside (pH 5.5, 37°C, mutant T212P); Hordeum vulgare [Bak-Jensen 2004]
- 140 s-1 for pullulan (wild-type enzyme); Thermoactinomyces vulgaris [Mizuno 2004]
- 141 s-1 for 4-nitrophenyl alpha-D-maltoheptaoside-4,6-O-ethylidene (25°C, pH 7.2); Sus scrofa [D'Amico 2003]
- 141.3 s-1 for soluble starch (mutant BACDELTANC/DELTARS/M231L, pH 8.0, 60°C); Bacillus sp. (in: Bacteria) [Chi 2010]
- 144 s-1 for amylose (DP 17, malt enzyme, calculated as low molecular weight products); Hordeum vulgare [Juge 1998]
- 144 s-1 for amylose DP440 (mutant enzyme S378T); Hordeum vulgare [Bozonnet 2007]
- 1449.43 s-1 for starch (pH and temperature not specified in the publication); Zunongwangia profunda [Homaei 2016]
- 1457 s-1 for starch (pH not specified in the publication, 55°C); Thermobifida fusca [Cipolla 2012]
- 146 s-1 for amylose DP17 (below, pH 5.5, 37°C, mutant Y105A); Hordeum vulgare [Bak-Jensen 2004]
- 1466 s-1 for starch (25°C, pH 9.0); Euplotes focardii [Yang 2013]
- 147.5 s-1 for soluble starch (mutant BACDELTANC/M231L, pH 8.0, 60°C); Bacillus sp. (in: Bacteria) [Chi 2010]
- 149 s-1 for amylose (Y380M mutant, pH 5.5, 30°C, kcat/Km: 425 1/s/mg/ml); Hordeum vulgare [Nielsen 2008]
- 149 s-1 for amylose DP440 (mutant enzyme Y380M); Hordeum vulgare [Bozonnet 2007]
- 15.8 s-1 for 2-chloro-4-nitrophenyl alpha-maltotrioside (in presence of 1 mM N3-); Homo sapiens [Maurus 2008]
- 150 s-1 for maltosyl fluoride (pH 7.0, 30°C); Homo sapiens [Li 2005]
- 153 s-1 for 4-nitrophenyl alpha-D-maltoheptaoside-4,6-O-ethylidene (pH not specified in the publication, 25°C); Thermobifida fusca [Cipolla 2012]
- 154 s-1 for amylose DP17 (pH 5.5, 37°C, mutant T212W); Hordeum vulgare [Bak-Jensen 2004]
- 156.8 s-1 for soluble starch (mutant BACDELTANC/DELTARS, pH 8.0, 60°C); Bacillus sp. (in: Bacteria) [Chi 2010]
- 158 s-1 for amylose DP17 (pH 5.5, 37°C, mutant Y105F); Hordeum vulgare [Bak-Jensen 2004]
- 162 s-1 for amylose DP440 (mutant enzyme Y380F); Hordeum vulgare [Bozonnet 2007]
- 163 s-1 for amylose (Y380A/H395A mutant, pH 5.5, 30°C, kcat/Km: 543 1/s/mg/ml); Hordeum vulgare [Nielsen 2008]
- 163 s-1 for amylose DP440 (mutant enzyme S378P); Hordeum vulgare [Bozonnet 2007]
- 165 s-1 for amylose DP17 (pH 5.5, 37°C, wild-type enzyme); Hordeum vulgare [Bak-Jensen 2004]
- 166 s-1 for glycogen (from oyster, calculated as low molecular weight products); Moesziomyces antarcticus [De Mot 1987]
- 168.5 s-1 for soluble starch (mutant BACDELTANC, pH 8.0, 60°C); Bacillus sp. (in: Bacteria) [Chi 2010]
- 168.5 s-1 for starch; Bacillus sp. (in: Bacteria) [Chang 2003]
- 169 s-1 for amylose (wild-type enzyme, pH 5.5, 30°C, kcat/Km: 1300 1/s/mg/ml); Hordeum vulgare [Nielsen 2008]
- 171 s-1 for amylopectin (calculated as low molecular weight products); Moesziomyces antarcticus [De Mot 1987]
- 173 s-1 for gamma-cyclodextrin (pH 4.5, 90°C, recombinant enzyme); Pyrococcus furiosus [Yang 2004]
- 175 s-1 for 4,6-ethylidene-[G7]-p-nitrophenyl-[G1]-alpha-D-maltoheptaoside (mutant S329A, kcat/Km: 880000 1/s/M, 37°C, pH 6.5); Bacillus licheniformis [Liu 2008b]
- 175 s-1 for 4,6-ethylidene-[G7]-p-nitrophenyl-[G1]-alpha-D-maltoheptaoside (wild-type, kcat/Km: 870000 1/s/M, 37°C, pH 5.5); Bacillus licheniformis [Liu 2008b]
- 175 s-1 for p-nitrophenylhexa[alpha-D-glucopyranosyl(1-4)]-alpha-D-glucopyranoside (37°C, pH 8.0, wild-type); Homo sapiens [Ramasubbu 2004]
- 178 s-1 for amylose (Y105A mutant, pH 5.5, 30°C, kcat/Km: 132 1/s/mg/ml, kcat/Km decreases 10-25fold for all Y105 mutants); Hordeum vulgare [Nielsen 2008]
- 179 s-1 for starch (pH not specified in the publication, 5°C); Pseudoalteromonas haloplanktis [Cipolla 2012]
- 185 s-1 for amylose (DP 17, recombinant enzyme, calculated as low molecular weight products); Hordeum vulgare [Juge 1998]
- 185 s-1 for amylose DP440 (alpha-amylase 1); Hordeum vulgare [Bozonnet 2007]
- 186 s-1 for 4,6-ethylidene-[G7]-p-nitrophenyl-[G1]-alpha-D-maltoheptaoside (mutant L134R, kcat/Km: 920000 1/s/M, 37°C, pH 6.5); Bacillus licheniformis [Liu 2008b]
- 186 s-1 for gamma-cyclodextrin (calculated as low molecular weight products); Moesziomyces antarcticus [De Mot 1987]
- 187 s-1 for 4,6-ethylidene-[G7]-p-nitrophenyl-[G1]-alpha-D-maltoheptaoside (mutant S329A, kcat/Km: 1230000 1/s/M, 37°C, pH 5.5); Bacillus licheniformis [Liu 2008b]
- 19 s-1 for 2-chloro-4-nitrophenyl beta-D-glucopyranosyl-(1-4)-beta-D-glucopyranosyl-(1-4)-beta-D-glucopyranosyl-(1-4)-beta-D-glucopyranosyl-(1-4)-beta-D-glucopyranosyl-(1-4)-beta-D-glucopyranosyl-(1-4)-beta-D-glucopyranoside (Y380A mutant, pH 5.5, 30°C, kcat/Km: 28 1/s/mg/ml); Hordeum vulgare [Nielsen 2008]
- 19 s-1 for 2-chloro-4-nitrophenyl beta-D-maltoheptaoside (mutant enzyme Y380A); Hordeum vulgare [Bozonnet 2007]
- 19.9 s-1 for starch (wild type enzyme, in the presence of 5 mM Ca2+, in 20 mM Tris-HCl buffer (pH 7.2), at 30°C); Priestia megaterium [Ghollasi 2010]
- 1920 s-1 for rabbit glycogen (at 30°C in 10 mM MOPS buffer (pH 7.0) with 5 mM CaCl2); Anabaena sp. [Reyes-Sosa 2010]
- 1940 s-1 for Dextrin (at 30°C in 10 mM MOPS buffer (pH 7.0) with 5 mM CaCl2); Anabaena sp. [Reyes-Sosa 2010]
- 196 s-1 for beta-cyclodextrin (pH 4.5, 90°C, recombinant enzyme); Pyrococcus furiosus [Yang 2004]
- 2 s-1 for 2-chloro-4-nitrophenyl alpha-maltotrioside (in presence of 0.2 mM ClO3-); Homo sapiens [Maurus 2008]
- 2 s-1 for maltoheptaose (30°C, pH 5.5); Hordeum vulgare [Oudjeriouat 2003]
- 2.1 s-1 for 2-chloro-4-nitrophenyl alpha-maltotrioside (in presence of 0.01 mM I-); Homo sapiens [Maurus 2008]
- 2.2 s-1 for 2-chloro-4-nitrophenyl alpha-maltotrioside (in presence of 0.1 mM NO3-); Homo sapiens [Maurus 2008]
- 2.4 s-1 for 2-chloro-4-nitrophenyl alpha-maltotrioside (in presence of 0.01 mM Cl-); Homo sapiens [Maurus 2008]
- 2.98 s-1 for 2-chloro-4-nitrophenyl alpha-D-maltotrioside (pH 7.0, 30°C); Homo sapiens [Li 2005]
- 20.7 s-1 for starch (mutant enzyme H58I, in the presence of 5 mM Ca2+, in 20 mM Tris-HCl buffer (pH 7.2), at 30°C); Priestia megaterium [Ghollasi 2010]
- 200 s-1 for amylose DP17 (pH 5.5, 37°C, mutant Y105W); Hordeum vulgare [Bak-Jensen 2004]
- 201 s-1 for 4,6-ethylidene-[G7]-p-nitrophenyl-[G1]-alpha-D-maltoheptaoside (mutant L134R, kcat/Km: 1070000 1/s/M, 37°C, pH 5.5); Bacillus licheniformis [Liu 2008b]
- 202 s-1 for amylose (30°C, pH 5.5); Hordeum vulgare [Oudjeriouat 2003]
- 203 s-1 for 2-chloro-4-nitrophenyl beta-D-maltoheptaoside (pH 5.5, 37°C, mutant Y105F); Hordeum vulgare [Bak-Jensen 2004]
- 205 s-1 for 4,6-ethylidene-[G7]-p-nitrophenyl-[G1]-alpha-D-maltoheptaoside (wild-type, kcat/Km: 1420000 1/s/M, 37°C, pH 6.5); Bacillus licheniformis [Liu 2008b]
- 206 s-1 for amylose (30°C, pH 5.5); Hordeum vulgare [Oudjeriouat 2003]
- 206 s-1 for starch (soluble starch of Zulkowsky type, calculated as low molecular weight products); Moesziomyces antarcticus [De Mot 1987]
- 209 s-1 for 4,6-ethylidene-[G7]-p-nitrophenyl-[G1]-alpha-D-maltoheptaoside (double mutant, L134R/S320A, kcat/Km: L134R/S320A, 1100000 1/s/M, 37°C, pH 6.5); Bacillus licheniformis [Liu 2008b]
- 209 s-1 for amylose DP440 (pH 5.5, 37°C, recombinant AMY1-SBD fusion enzyme); Hordeum vulgare [Juge 2006]
- 21 s-1 for 2-chloro-4-nitrophenyl beta-D-glucopyranosyl-(1-4)-beta-D-glucopyranosyl-(1-4)-beta-D-glucopyranosyl-(1-4)-beta-D-glucopyranosyl-(1-4)-beta-D-glucopyranosyl-(1-4)-beta-D-glucopyranosyl-(1-4)-beta-D-glucopyranoside (H395A mutant, pH 5.5, 30°C, kcat/Km: 23 1/s/mg/ml); Hordeum vulgare [Nielsen 2008]
- 219 s-1 for 4,6-ethylidene-[G7]-p-nitrophenyl-[G1]-alpha-D-maltoheptaoside (mutant S329A, kcat/Km: 1210000 1/s/M, 37°C, pH 4.5); Bacillus licheniformis [Liu 2008b]
- 22.4 s-1 for starch (mutant enzyme A53S, in the absence of Ca2+, in 20 mM Tris-HCl buffer (pH 7.2), at 30°C); Priestia megaterium [Ghollasi 2010]
- 225 s-1 for amylose DP17 (pH 5.5, 37°C, recombinant AMY1-SBD fusion enzyme); Hordeum vulgare [Juge 2006]
- 2274.8 s-1 for amylopectin (pH 7.0, 50°C); Corallococcus sp. EGB [Zhou 2018]
- 228 s-1 for acarbose (pH 4.5, 90°C, recombinant enzyme); Pyrococcus furiosus [Yang 2004]
- 2280 s-1 for amylose (pH 6.5, 90°C); Pyrococcus sp. [Tachibana 1996]
- 230 s-1 for amylose (short chain amylose, calculated as low molecular weight products); Moesziomyces antarcticus [De Mot 1987]
- 2300 s-1 for glycogen (pH 6.5, 90°C); Pyrococcus sp. [Tachibana 1996]
- 233 s-1 for 4,6-ethylidene-[G7]-p-nitrophenyl-[G1]-alpha-D-maltoheptaoside (double mutant, L134R/S320A, kcat/Km: L134R/S320A, 680000 1/s/M, 37°C, pH 5.5); Bacillus licheniformis [Liu 2008b]
- 234 s-1 for 4,6-ethylidene-[G7]-p-nitrophenyl-[G1]-alpha-D-maltoheptaoside (mutant L134R, kcat/Km: 1350000 1/s/M, 37°C, pH 4.5); Bacillus licheniformis [Liu 2008b]
- 237 s-1 for starch (soluble starch from Merck, calculated as low molecular weight products); Moesziomyces antarcticus [De Mot 1987]
- 24 s-1 for 2-chloro-4-nitrophenyl beta-D-maltoheptaoside (pH 5.5, 37°C, mutant Y105A/T212W); Hordeum vulgare [Bak-Jensen 2004]
- 241 s-1 for alpha-cyclodextrin (pH 4.5, 90°C, recombinant enzyme); Pyrococcus furiosus [Yang 2004]
- 25 s-1 for maltoheptaose (in 50 mM sodium phosphate buffer (pH 6.5) at 75°C); Thermotoga neapolitana [Park 2010]
- 25.7 s-1 for starch (wild type enzyme, in the absence of Ca2+, in 20 mM Tris-HCl buffer (pH 7.2), at 30°C); Priestia megaterium [Ghollasi 2010]
- 264 s-1 for amylose DP17 (pH 5.5, 37°C, mutant T212P); Hordeum vulgare [Bak-Jensen 2004]
- 266 s-1 for 4,6-ethylidene-[G7]-p-nitrophenyl-[G1]-alpha-D-maltoheptaoside (double mutant, L134R/S320A, kcat/Km: L134R/S320A, 1910000 1/s/M, 37°C, pH 4.5); Bacillus licheniformis [Liu 2008b]
- 268 s-1 for maltotriose (pH 4.5, 90°C, recombinant enzyme); Pyrococcus furiosus [Yang 2004]
- 27.4 s-1 for starch (mutant enzyme H58I, in the absence of Ca2+, in 20 mM Tris-HCl buffer (pH 7.2), at 30°C); Priestia megaterium [Ghollasi 2010]
- 280 s-1 for starch (pH not specified in the publication, 20°C); Drosophila melanogaster [Cipolla 2012]
- 283 s-1 for alpha-maltotriosyl fluoride (30°C, pH 7.0); Homo sapiens [Rydberg 2002]
- 283 s-1 for maltopentaose (in 50 mM sodium phosphate buffer (pH 6.5) at 75°C); Thermotoga neapolitana [Park 2010]
- 283.3 s-1 for beta-cyclodextrin; Fusicoccum sp. [Champreda 2007]
- 285 s-1 for alpha-maltotriosyl fluoride (pH 7.0, 30°C); Homo sapiens [Li 2005]
- 29.4 s-1 for beta-cyclodextrin (calculated as low molecular weight products); Moesziomyces antarcticus [De Mot 1987]
- 291 s-1 for 4-nitrophenyl alpha-D-maltoheptaoside-4,6-O-ethylidene (25°C, pH 7.2); Sus scrofa [D'Amico 2003]
- 291 s-1 for 4-nitrophenyl alpha-D-maltoheptaoside-4,6-O-ethylidene (pH not specified in the publication, 25°C); Sus scrofa [Cipolla 2012]
- 297 s-1 for pullulan (45°C, pH 5.0); Ruminococcus bromii [Jung 2019]
- 297 s-1 for pullulan (recombinant His-tagged enzyme, pH 5.0, 45°C); Ruminococcus bromii [Jung 2019]
- 3-6 s-1 for 2-chloro-4-nitrophenyl beta-D-glucopyranosyl-(1-4)-beta-D-glucopyranosyl-(1-4)-beta-D-glucopyranosyl-(1-4)-beta-D-glucopyranosyl-(1-4)-beta-D-glucopyranosyl-(1-4)-beta-D-glucopyranosyl-(1-4)-beta-D-glucopyranoside (wild-type enzyme, pH 5.5, 30°C, kcat/Km: 48 1/s/mg/ml); Hordeum vulgare [Nielsen 2008]
- 3.4 s-1 for amylopectin (recombinant His6-tagged enzyme, pH 5.0, 20°C); Bifidobacterium longum [Lee 2016]
- 3.5 s-1 for 2-chloro-4-nitrophenyl alpha-maltotrioside (in presence of 1 mM NO2-); Homo sapiens [Maurus 2008]
- 3000 s-1 for starch (calculated as low molecular weight products); Streptomyces megasporus [Dey 1999]
- 3021.2 s-1 for starch (pH 7.0, 50°C); Corallococcus sp. EGB [Zhou 2018]
- 31 s-1 for 2-chloro-4-nitrophenyl beta-D-maltoheptaoside (pH 5.5, 37°C, mutant Y105A/T212Y); Hordeum vulgare [Bak-Jensen 2004]
- 31.1 s-1 for beta-cyclodextrin (pH 5.6, 40°C); Hyphopichia burtonii [Kato 2007]
- 34 s-1 for 2-chloro-4-nitrophenyl beta-D-glucopyranosyl-(1-4)-beta-D-glucopyranosyl-(1-4)-beta-D-glucopyranosyl-(1-4)-beta-D-glucopyranosyl-(1-4)-beta-D-glucopyranosyl-(1-4)-beta-D-glucopyranosyl-(1-4)-beta-D-glucopyranoside (Y380M mutant, pH 5.5, 30°C, kcat/Km: 39 1/s/mg/ml); Hordeum vulgare [Nielsen 2008]
- 34 s-1 for 2-chloro-4-nitrophenyl beta-D-maltoheptaoside (mutant enzyme Y380M); Hordeum vulgare [Bozonnet 2007]
- 34 s-1 for 4,6-ethylidene-[G7]-p-nitrophenyl-[G1]-alpha-D-maltoheptaoside (wild-type, kcat/Km: 140000 1/s/M, 37°C, pH 4.5); Bacillus licheniformis [Liu 2008b]
- 34 s-1 for 4-nitrophenyl alpha-D-maltohexaoside (in 50 mM sodium phosphate buffer (pH 6.5) at 75°C); Thermotoga neapolitana [Park 2010]
- 3420 s-1 for soluble potato starch (at 30°C in 10 mM MOPS buffer (pH 7.0) with 5 mM CaCl2); Anabaena sp. [Reyes-Sosa 2010]
- 35 s-1 for 2-chloro-4-nitrophenyl beta-D-glucopyranosyl-(1-4)-beta-D-glucopyranosyl-(1-4)-beta-D-glucopyranosyl-(1-4)-beta-D-glucopyranosyl-(1-4)-beta-D-glucopyranosyl-(1-4)-beta-D-glucopyranosyl-(1-4)-beta-D-glucopyranoside (Y380A/H395A mutant, pH 5.5, 30°C, kcat/Km: 25 1/s/mg/ml); Hordeum vulgare [Nielsen 2008]
- 364 s-1 for 4-nitrophenyl alpha-D-maltoheptaoside-4,6-O-ethylidene (pH not specified in the publication, 25°C); Drosophila melanogaster [Cipolla 2012]
- 37.2 s-1 for maltopentaose (pH 5.6, 40°C); Hyphopichia burtonii [Kato 2007]
- 377 s-1 for starch (5°C, pH 9.0); Moneuplotes crassus [Yang 2013]
- 392 s-1 for 4-nitrophenyl alpha-D-maltoheptaoside-4,6-O-ethylidene (15°C, pH 7.2); Pseudoalteromonas haloplanktis [D'Amico 2003]
- 4.4 s-1 for 2-chloro-4-nitrophenyl alpha-maltotrioside (in presence of 1 mM N3-); Homo sapiens [Maurus 2008]
- 4.8 s-1 for pullulan (mutant Y374A); Thermoactinomyces vulgaris [Mizuno 2004]
- 40.4 s-1 for 2-chloro-4-nitrophenyl beta-D-maltoheptaoside (malt enzyme); Hordeum vulgare [Juge 1998]
- 40000 s-1 for raw starch (pH 4.0, 60°C, recombinant chimeric acidic alpha-amylase Ba-Gt-amy); Geobacillus thermoleovorans, Bacillus acidicola [Parashar 2017]
- 4180 s-1 for amylopectin (pH 6.5, 90°C); Pyrococcus sp. [Tachibana 1996]
- 428.98 s-1 for maltose (pH 6.5, 40°C, recombinant enzyme); Paenibacillus sp. SSG-1 [Xu 2018]
- 44.2 s-1 for maltohexaose (pH 5.6, 40°C); Hyphopichia burtonii [Kato 2007]
- 443 s-1 for alpha-maltosyl fluoride (30°C, pH 7.0); Homo sapiens [Rydberg 2002]
- 4680 s-1 for starch (pH 6.5, 90°C); Pyrococcus sp. [Tachibana 1996]
- 48 s-1 for 2-chloro-4-nitrophenyl beta-D-maltoheptaoside (mutant enzyme S378T); Hordeum vulgare [Bozonnet 2007]
- 485 s-1 for beta-cyclodextrin; Fusicoccum sp. [Champreda 2007]
- 5.6 s-1 for maltoheptaose (30°C, pH 5.5); Hordeum vulgare [Oudjeriouat 2003]
- 5.87 s-1 for maltotetraose (pH 5.6, 40°C); Hyphopichia burtonii [Kato 2007]
- 5.9 s-1 for soluble potato starch (pH 8.0, 80°C); Tepidimonas fonticaldi [Allala 2019]
- 518 s-1 for starch (pH not specified in the publication, 37°C); Sus scrofa [Cipolla 2012]
- 52 s-1 for 2-chloro-4-nitrophenyl beta-D-maltoheptaoside (alpha-amylase 1); Hordeum vulgare [Bozonnet 2007]
- 538.95 s-1 for maltotriose (pH 6.5, 40°C, recombinant enzyme); Paenibacillus sp. SSG-1 [Xu 2018]
- 55.5 s-1 for amylose (37°C, pH 5.3); Vigna angularis [Mar 2003]
- 56 s-1 for 2-chloro-4-nitrophenyl beta-D-maltoheptaoside (mutant enzyme Y380F); Hordeum vulgare [Bozonnet 2007]
- 56 s-1 for amylose (Y105A/Y380M mutant, pH 5.5, 30°C, kcat/Km: 56 1/s/mg/ml, kcat/Km decreases 10-25fold for all Y105 mutants); Hordeum vulgare [Nielsen 2008]
- 561.7 s-1 for soluble starch; Fusicoccum sp. [Champreda 2007]
- 567.01 s-1 for maltopentaose (pH 6.5, 40°C, recombinant enzyme); Paenibacillus sp. SSG-1 [Xu 2018]
- 573.8 s-1 for maltoheptaose (pH 6.5, 40°C, recombinant enzyme); Paenibacillus sp. SSG-1 [Xu 2018]
- 580 s-1 for maltohexaose; Struthio camelus [Oosthuizen 1994]
- 59 s-1 for 2-chloro-4-nitrophenyl beta-D-maltoheptaoside (mutant enzyme S378P); Hordeum vulgare [Bozonnet 2007]
- 61 s-1 for 2-chloro-4-nitrophenyl beta-D-maltoheptaoside (pH 5.5, 37°C, mutant T212W); Hordeum vulgare [Bak-Jensen 2004]
- 61 s-1 for amylose (Y105A/Y380A mutant, pH 5.5, 30°C, kcat/Km: 51 1/s/mg/ml, kcat/Km decreases 10-25fold for all Y105 mutants); Hordeum vulgare [Nielsen 2008]
- 619 s-1 for starch (25°C, pH 9.0); Moneuplotes crassus [Yang 2013]
- 62.4 s-1 for p-nitrophenylhexa[alpha-D-glucopyranosyl(1-4)]-alpha-D-glucopyranoside (37°C, pH 5.3); Vigna angularis [Mar 2003]
- 63.1 s-1 for 2-chloro-4-nitrophenyl beta-D-maltoheptaoside (recombinant enzyme); Hordeum vulgare [Juge 1998]
- 64.6 s-1 for gamma-cyclodextrin (pH 5.6, 40°C); Hyphopichia burtonii [Kato 2007]
- 67 s-1 for starch (pH 4.5, 90°C, recombinant enzyme); Pyrococcus furiosus [Yang 2004]
- 675 s-1 for 4-nitrophenyl alpha-D-maltoheptaoside-4,6-O-ethylidene (pH not specified in the publication, 25°C); Pseudoalteromonas haloplanktis [Cipolla 2012]
- 679 s-1 for maltoheptaose; Struthio camelus [Oosthuizen 1994]
- 697 s-1 for 4-nitrophenyl alpha-D-maltoheptaoside-4,6-O-ethylidene (25°C, pH 7.2); Pseudoalteromonas haloplanktis [D'Amico 2003]
- 7.86 s-1 for 4,6-ethylidene-[G7]-p-nitrophenyl-[G1]-alpha-D-maltoheptaoside (double mutant, L134R/S320A, kcat/Km: L134R/S320A, 680000 1/s/M, 25°C, pH 6.0); Bacillus licheniformis [Liu 2008b]
- 71.8 s-1 for amylose (37°C, pH 5.3); Vigna angularis [Mar 2003]
- 718 s-1 for starch (5°C, pH 9.0); Euplotes focardii [Yang 2013]
- 75 s-1 for amylose (H395A mutant, pH 5.5, 30°C, kcat/Km: 394 1/s/mg/ml); Hordeum vulgare [Nielsen 2008]
- 750 s-1 for oyster glycogen (at 30°C in 10 mM MOPS buffer (pH 7.0) with 5 mM CaCl2); Anabaena sp. [Reyes-Sosa 2010]
- 754 s-1 for maltopentaose; Struthio camelus [Oosthuizen 1994]
- 78 s-1 for amylose DP17 (pH 5.5, 37°C, mutant Y105A/T212Y); Hordeum vulgare [Bak-Jensen 2004]
- 8.14 s-1 for 4,6-ethylidene-[G7]-p-nitrophenyl-[G1]-alpha-D-maltoheptaoside (mutant L134R, kcat/Km: 710000 1/s/M, 25°C, pH 6.0); Bacillus licheniformis [Liu 2008b]
- 8.32 s-1 for 4,6-ethylidene-[G7]-p-nitrophenyl-[G1]-alpha-D-maltoheptaoside (mutant S329A, kcat/Km: 740000 1/s/M, 25°C, pH 6.0); Bacillus licheniformis [Liu 2008b]
- 8.5 s-1 for p-nitrophenylhexa[alpha-D-glucopyranosyl(1-4)]-alpha-D-glucopyranoside (37°C, pH 8.0, F256W mutant); Homo sapiens [Ramasubbu 2004]
- 8.73 s-1 for 4,6-ethylidene-[G7]-p-nitrophenyl-[G1]-alpha-D-maltoheptaoside (wild-type, kcat/Km: 770000 1/s/M, 25°C, pH 6.0); Bacillus licheniformis [Liu 2008b]
- 809 s-1 for maltotriose (in 50 mM sodium phosphate buffer (pH 6.5) at 75°C); Thermotoga neapolitana [Park 2010]
- 85.3 s-1 for p-nitrophenylhexa[alpha-D-glucopyranosyl(1-4)]-alpha-D-glucopyranoside (37°C, pH 5.3); Vigna angularis [Mar 2003]
- 880 s-1 for starch (35°C, pH 9.0); Moneuplotes crassus [Yang 2013]
- 9.21 s-1 for amylose (pH 6.5, 40°C, recombinant enzyme); Paenibacillus sp. SSG-1 [Xu 2018]
- 9.4 s-1 for starch (mutant Y374A); Thermoactinomyces vulgaris [Mizuno 2004]
- 9.8 s-1 for starch (mutant enzyme A53S, in the presence of 5 mM Ca2+, in 20 mM Tris-HCl buffer (pH 7.2), at 30°C); Priestia megaterium [Ghollasi 2010]
- 91.4 s-1 for starch (pH 5.6, 40°C); Hyphopichia burtonii [Kato 2007]
- 933.5 s-1 for soluble starch (recombinant enzyme, 20°C, pH 6.0); Bacillus sp. dsh19-1 [Dou 2018]
- 94.7 s-1 for maltopentaose; Moesziomyces antarcticus [De Mot 1987]
- 95 s-1 for amylose (Y380A mutant, pH 5.5, 30°C, kcat/Km: 264 1/s/mg/ml); Hordeum vulgare [Nielsen 2008]
- 95 s-1 for amylose DP440 (mutant enzyme Y380A); Hordeum vulgare [Bozonnet 2007]
- 98.3 s-1 for soluble starch; Geobacillus thermoleovorans [Uma Maheswar Rao 2007]
- 982 s-1 for starch (35°C, pH 9.0); Euplotes focardii [Yang 2013]
- for maltotetraose (pH 5.6, 40°C); Hyphopichia burtonii [Kato 2007]
- for starch (double mutant, L134R/S320A, kcat/Km: 1560 ml/mg/s, L134R/S320A, 25°C, pH 6.0); Bacillus licheniformis [Liu 2008b]
- for starch (mutant L134R, kcat/Km: 1670 ml/mg/s, 25°C, pH 6.0); Bacillus licheniformis [Liu 2008b]
- for starch (mutant S329A, kcat/Km: 1870 ml/mg/s, 25°C, pH 6.0); Bacillus licheniformis [Liu 2008b]
- for starch (wild-type, kcat/Km: 1920 ml/mg/s, 25°C, pH 6.0); Bacillus licheniformis [Liu 2008b]

References:
[De Mot 1987] De Mot, R.; Verachtert, H. Purification and characterization of extracellular alpha-amylase and glucoamylase from the yeast Candida antarctica CBS 6678 (1987), Eur. J. Biochem., 164, 643-654.
[Svensson 1994] Svensson, B. Protein engineering in the alpha-amylase family: catalytic mechanism, substrate specificity and stability (1994), Plant Mol. Biol., 25, 141-157.
[Dey 1999] Dey, S.; Agarwal, S.O. Characterization of a thermostable alpha-amylase from a thermophilic Streptomyces megasporus strain SD12 (1999), Indian J. Biochem. Biophys., 36, 150-157.
[Juge 1998] Juge, N.; Svensson, B.; Williamson, G. Secretion, purification, and characterisation of barley alpha-amylase produced by heterologous gene expression in Aspergillus niger (1998), Appl. Microbiol. Biotechnol., 49, 385-392.
[Oosthuizen 1994] Oosthuizen, V.; Naude, R.J.; Oelofsen, W.; Muramoto, K.; Kamiya, H. Ostrich, pancreatic alpha-amylase: kinetic properties, amino terminal sequence and subsite structure (1994), Int. J. Biochem., 26, 1313-1321.
[Ramasubbu 2004] Ramasubbu, N.; Sundar, K.; Ragunath, C.; Rafi, M.M. Structural studies of a Phe256Trp mutant of human salivary alpha-amylase: implications for the role of a conserved water molecule in enzyme activity (2004), Arch. Biochem. Biophys., 421, 115-124.
[Rydberg 2002] Rydberg, E.H.; Li, C.; Maurus, R.; Overall, C.M.; Brayer, G.D.; Withers, S.G. Mechanistic analyses of catalysis in human pancreatic alpha-amylase: detailed kinetic and structural studies of mutants of three conserved carboxylic acids (2002), Biochemistry, 41, 4492-4502.
[Mar 2003] Mar, S.S.; Mori, H.; Lee, J.H.; Fukuda, K.; Saburi, W.; Fukuhara, A.; Okuyama, M.; Chiba, S.; Kimura, A. Purification, characterization, and sequence analysis of two alpha-amylase isoforms from azuki bean, Vigna angularis, showing different affinity towards beta-cyclodextrin sepharose (2003), Biosci. Biotechnol. Biochem., 67, 1080-1093.
[Oudjeriouat 2003] Oudjeriouat, N.; Moreau, Y.; Santimone, M.; Svensson, B.; Marchis-Mouren, G.; Desseaux, V. On the mechanism of alpha-amylase (2003), Eur. J. Biochem., 270, 3871-3879.
[Chang 2003] Chang, C.T.; Lo, H.F.; Chi, M.C.; Yao, C.Y.; Hsu, W.H.; Lin, L.L. Identification of essential histidine residues in a recombinant alpha-amylase of thermophilic and alkalophilic Bacillus sp. strain TS-23 (2003), Extremophiles, 7, 505-509.
[D'Amico 2003] D'Amico, S.; Gerday, C.; Feller, G. Temperature adaptation of proteins: engineering mesophilic-like activity and stability in a cold-adapted alpha-amylase (2003), J. Mol. Biol., 332, 981-988.
[Wong 2002] Wong, D.W.S.; Batt, S.B.; Robertson, G.H. Characterization of active barley alpha-amylase 1 expressed and secreted by Saccharomyces cerevisiae (2002), J. Protein Chem., 20, 619-623.
[Yang 2004] Yang, S.J.; Lee, H.S.; Park, C.S.; Kim, Y.R.; Moon, T.W.; Park, K.H. Enzymatic analysis of an amylolytic enzyme from the hyperthermophilic archaeon Pyrococcus furiosus reveals its novel catalytic properties as both an alpha-amylase and a cyclodextrin-hydrolyzing enzyme (2004), Appl. Environ. Microbiol., 70, 5988-5995.
[Li 2005] Li, C.; Begum, A.; Numao, S.; Park, K.H.; Withers, S.G.; Brayer, G.D. Acarbose rearrangement mechanism implied by the kinetic and structural analysis of human pancreatic alpha-amylase in complex with analogues and their elongated counterparts (2005), Biochemistry, 44, 3347-3357.
[Juge 2006] Juge, N.; Nohr, J.; Le Gal-Coeffet, M.F.; Kramhoft, B.; Furniss, C.S.; Planchot, V.; Archer, D.B.; Williamson, G.; Svensson, B. The activity of barley alpha-amylase on starch granules is enhanced by fusion of a starch binding domain from Aspergillus niger glucoamylase (2006), Biochim. Biophys. Acta, 1764, 275-284.
[Mizuno 2004] Mizuno, M.; Tonozuka, T.; Uechi, A.; Ohtaki, A.; Ichikawa, K.; Kamitori, S.; Nishikawa, A.; Sakano, Y. The crystal structure of Thermoactinomyces vulgaris R-47 alpha-amylase II (TVA II) complexed with transglycosylated product (2004), Eur. J. Biochem., 271, 2530-2538.
[Bak-Jensen 2004] Bak-Jensen, K.S.; Andre, G.; Gottschalk, T.E.; Paes, G.; Tran, V.; Svensson, B. Tyrosine 105 and threonine 212 at outermost substrate binding subsites -6 and +4 control substrate specificity, oligosaccharide cleavage patterns, and multiple binding modes of barley alpha-amylase 1 (2004), J. Biol. Chem., 279, 10093-10102.
[Uma Maheswar Rao 2007] Uma Maheswar Rao, J.L.; Satyanarayana, T. Purification and characterization of a hyperthermostable and high maltogenic alpha-amylase of an extreme thermophile Geobacillus thermoleovorans (2007), Appl. Biochem. Biotechnol., 142, 179-193.
[Maurus 2008] Maurus, R.; Begum, A.; Williams, L.K.; Fredriksen, J.R.; Zhang, R.; Withers, S.G.; Brayer, G.D. Alternative catalytic anions differentially modulate human alpha-amylase activity and specificity (2008), Biochemistry, 47, 3332-3344.
[Champreda 2007] Champreda, V.; Kanokratana, P.; Sriprang, R.; Tanapongpipat, S.; Eurwilaichitr, L. Purification, biochemical characterization, and gene cloning of a new extracellular thermotolerant and glucose tolerant maltooligosaccharide-forming alpha-amylase from an endophytic ascomycete Fusicoccum sp. BCC4124 (2007), Biosci. Biotechnol. Biochem., 71, 2010-2020.
[Kato 2007] Kato, S.; Shimizu-Ibuka, A.; Mura, K.; Takeuchi, A.; Tokue, C.; Arai, S. Molecular cloning and characterization of an alpha-amylase from Pichia burtonii 15-1 (2007), Biosci. Biotechnol. Biochem., 71, 3007-3013.
[Bozonnet 2007] Bozonnet, S.; Jensen, M.T.; Nielsen, M.M.; Aghajari, N.; Jensen, M.H.; Kramhoft, B.; Willemoes, M.; Tranier, S.; Haser, R.; Svensson, B. The pair of sugar tongs site on the non-catalytic domain C of barley alpha-amylase participates in substrate binding and activity (2007), FEBS J., 274, 5055-5067.
[Lee 2006a] Lee, S.; Mouri, Y.; Minoda, M.; Oneda, H.; Inouye, K. Comparison of the wild-type alpha-amylase and its variant enzymes in Bacillus amyloliquefaciens in activity and thermal stability, and insights into engineering the thermal stability of Bacillus alpha-amylase (2006), J. Biochem., 139, 1007-1015.
[Liu 2008b] Liu, Y.H.; Lu, F.P.; Li, Y.; Wang, J.L.; Gao, C. Acid stabilization of Bacillus licheniformis alpha amylase through introduction of mutations (2008), Appl. Microbiol. Biotechnol., 80, 795-803.
[Nielsen 2008] Nielsen, M.M.; Seo, E.S.; Bozonnet, S.; Aghajari, N.; Robert, X.; Haser, R.; Svensson, B. Multi-site substrate binding and interplay in barley alpha-amylase 1 (2008), FEBS Lett., 582, 2567-2571.
[Ghollasi 2010] Ghollasi, M.; Khajeh, K.; Naderi-Manesh, H.; Ghasemi, A. Engineering of a Bacillus alpha-amylase with improved thermostability and calcium independency (2010), Appl. Biochem. Biotechnol., 162, 444-459.
[Reyes-Sosa 2010] Reyes-Sosa, F.M.; Molina-Heredia, F.P.; De la Rosa, M.A. A novel alpha-amylase from the cyanobacterium Nostoc sp. PCC 7119 (2010), Appl. Microbiol. Biotechnol., 86, 131-141.
[Park 2010] Park, K.M.; Jun, S.Y.; Choi, K.H.; Park, K.H.; Park, C.S.; Cha, J. Characterization of an exo-acting intracellular alpha-amylase from the hyperthermophilic bacterium Thermotoga neapolitana (2010), Appl. Microbiol. Biotechnol., 86, 555-566.
[Narita 2009] Narita, Y.; Inouye, K. Kinetic analysis and mechanism on the inhibition of chlorogenic acid and its components against porcine pancreas alpha-amylase isozymes I and II (2009), J. Agric. Food Chem., 57, 9218-9225.
[Chi 2010] Chi, M.C.; Chen, Y.H.; Wu, T.J.; Lo, H.F.; Lin, L.L. Engineering of a truncated alpha-amylase of Bacillus sp. strain TS-23 for the simultaneous improvement of thermal and oxidative stabilities (2010), J. Biosci. Bioeng., 109, 531-538.
[Tachibana 1996] Tachibana, Y.; Mendez Leclerre, M.; Fujiwara, S.; Takagi, M.; Imanaka, T. Cloning and expression of the alpha-amylase gene from the hyperthermophilic archaeon Pyrococcus sp. KOD 1, and characterization of the enzyme (1996), J. Ferment. Bioeng., 82, 224-232.
[Vester 2015] Vester, J.; Glaring, M.; Stougaard, P. An exceptionally cold-adapted alpha-amylase from a metagenomic library of a cold and alkaline environment (2015), Appl. Microbiol. Biotechnol., 99, 717-727.
[Yang 2013] Yang, G.; Yang, G.; Aprile, L.; Turturo, V.; Pucciarelli, S.; Pucciarelli, S.; Miceli, C. Characterization and comparative analysis of psychrophilic and mesophilic alpha-amylases from Euplotes species: a contribution to the understanding of enzyme thermal adaptation (2013), Biochem. Biophys. Res. Commun., 438, 715-720.
[Cipolla 2012] Cipolla, A.; Delbrassine, F.; Da Lage, J.L.; Feller, G. Temperature adaptations in psychrophilic, mesophilic and thermophilic chloride-dependent alpha-amylases (2012), Biochimie, 94, 1943-1950.
[Kashani-Amin 2013] Kashani-Amin, E.; Larijani, B.; Ebrahim-Habibi, A. Neohesperidin dihydrochalcone: presentation of a small molecule activator of mammalian alpha-amylase as an allosteric effector (2013), FEBS Lett., 587, 652-658.
[Zhou 2018] Zhou, J.; Li, Z.; Zhang, H.; Wu, J.; Ye, X.; Dong, W.; Jiang, M.; Huang, Y.; Cui, Z. Novel maltogenic amylase CoMA from Corallococcus sp. strain EGB catalyzes the conversion of maltooligosaccharides and soluble starch to maltose (2018), Appl. Environ. Microbiol., 84, e00152-18 .
[Bhide 2015] Bhide, A.J.; Channale, S.M.; Patil, S.S.; Gupta, V.S.; Ramasamy, S.; Giri, A.P. Biochemical, structural and functional diversity between two digestive alpha-amylases from Helicoverpa armigera (2015), Biochim. Biophys. Acta, 1850, 1719-1728 .
[Dou 2018] Dou, S.; Chi, N.; Zhou, X.; Zhang, Q.; Pang, F.; Xiu, Z. Molecular cloning, expression, and biochemical characterization of a novel cold-active alpha-amylase from Bacillus sp. dsh19-1 (2018), Extremophiles, 22, 739-749 .
[Parashar 2017] Parashar, D.; Satyanarayana, T. Production of chimeric acidic alpha-amylase by the recombinant Pichia pastoris and its applications (2017), Front. Microbiol., 8, 493 .
[Channale 2016] Channale, S.M.; Bhide, A.J.; Yadav, Y.; Kashyap, G.; Pawar, P.K.; Maheshwari, V.L.; Ramasamy, S.; Giri, A.P. Characterization of two coleopteran alpha-amylases and molecular insights into their differential inhibition by synthetic alpha-amylase inhibitor, acarbose (2016), Insect Biochem. Mol. Biol., 74, 1-11 .
[Jung 2019] Jung, J.H.; An, Y.K.; Son, S.Y.; Jeong, S.Y.; Seo, D.H.; Kim, M.K.; Park, C.S. Characterization of a novel extracellular alpha-amylase from Ruminococcus bromii ATCC 27255 with neopullulanase-like activity (2019), Int. J. Biol. Macromol., 130, 605-614 .
[Allala 2019] Allala, F.; Bouacem, K.; Boucherba, N.; Azzouz, Z.; Mechri, S.; Sahnoun, M.; Benallaoua, S.; Hacene, H.; Jaouadi, B.; Bouanane-Darenfed, A. Purification, biochemical, and molecular characterization of a novel extracellular thermostable and alkaline alpha-amylase from Tepidimonas fonticaldi strain HB23 (2019), Int. J. Biol. Macromol., 132, 558-574 .
[Homaei 2016] Homaei, A.; Ghanbarzadeh, M.; Monsef, F. Biochemical features and kinetic properties of alpha-amylases from marine organisms (2016), Int. J. Biol. Macromol., 83, 306-314 .
[Lee 2016] Lee, H.W.; Jeon, H.Y.; Choi, H.J.; Kim, N.R.; Choung, W.J.; Koo, Y.S.; Ko, D.S.; You, S.; Shim, J.H. Characterization and application of BiLA, a psychrophilic alpha-amylase from Bifidobacterium longum (2016), J. Agric. Food Chem., 64, 2709-2718 .
[Xu 2018] Xu, Q.; Cao, Y.; Li, X.; Liu, L.; Qin, S.; Wang, Y.; Cao, Y.; Xu, H.; Qiao, D. Purification and characterization of a novel intracellular alpha-amylase with a wide variety of substrates hydrolysis and transglycosylation activity from Paenibacillus sp. SSG-1 (2018), Protein Expr. Purif., 144, 62-70 .